GnRH signaling pathway: The KEGG graph shows the involvement of ADCY3 and MMP2 genes driving the GnRH signaling pathway
PMC11735026

Text mining of the figure suggests these Homo sapiens genes: GNRHR, MMP14, MMP2, HBEGF, EGFR, GNAS, ADCY3, PRKACA, ATF4, ITPR1, CALM1, CAMK2A, GNA11, PLCB2, MAP3K1, MAP2K3, MAPK14, MAPK7, LHB, PLD1, SRC, CDC42, MAPK8, JUN, PTK2B, GRB2, SOS1, HRAS, RAF1, ELK1, EGR1, CGA, FSHB
